Regulon: RbsR regulon
Organism: Lactobacillus casei ATCC 334
Source: RegPrecise 3
Regulator type: Transcription factor
Regulation mode: repressor
Size: 5 genes in 1 operons
Method: comparative genomics reconstruction; positions are relative to the first gene's start codon
Biological process: Ribose utilization
Effector: Ribose
Regulator family: LacI
Regulator locus tag: LSEI_0306
Regulog: RbsR - Lactobacillaceae

Regulated operons:
Operon rbsR-rbsD-rbsA-rbsC-rbsB
  Site: TAAGTAAAACGTTTTACCTA at -45 (score 6.7)
  rbsR (LSEI_0306): Transcriptional repressor of ribose utilization, LacI family
  rbsD (LSEI_0307): D-ribose pyranase (D-ribose mutarotase) (EC 5.5.1.n1)
  rbsA (LSEI_0308): Ribose ABC transport system, ATP-binding protein RbsA (TC 3.A.1.2.1)
  rbsC (LSEI_0309): Ribose ABC transport system, permease protein RbsC (TC 3.A.1.2.1)
  rbsB (LSEI_0310): Ribose ABC transport system, periplasmic ribose-binding protein RbsB (TC 3.A.1.2.1)
